Equation: (R)-lactate + D-alanine + ATP = D-alanyl-(R)-lactate + ADP + phosphate
Left side:
- (R)-lactate: CHEBI:16004; formula C3H5O3, charge -1; SMILES C[C@@H](O)C(=O)[O-]
- D-alanine [D-alanine zwitterion]: CHEBI:57416; formula C3H7NO2, charge 0; SMILES C[C@@H]([NH3+])C(=O)[O-]
- ATP [ATP(4−)]: CHEBI:30616; formula C10H12N5O13P3, charge -4; SMILES Nc1ncnc2c1ncn2[C@@H]1O[C@H](COP(=O)([O-])OP(=O)([O-])OP(=O)([O-])[O-])[C@@H](O)[C@H]1O
Right side:
- D-alanyl-(R)-lactate [D-alanyl-(R)-lactic acid zwitterion]: CHEBI:61166; formula C6H11NO4, charge 0; SMILES C[C@@H]([NH3+])C(=O)O[C@H](C)C(=O)[O-]
- ADP [ADP(3−)]: CHEBI:456216; formula C10H12N5O10P2, charge -3; SMILES Nc1ncnc2c1ncn2[C@@H]1O[C@H](COP(=O)([O-])OP(=O)([O-])[O-])[C@@H](O)[C@H]1O
- phosphate [hydrogenphosphate]: CHEBI:43474; formula HO4P, charge -2; SMILES O=P([O-])([O-])O
Reaction SMILES (left to right): C[C@@H](O)C(=O)[O-].C[C@@H]([NH3+])C(=O)[O-].NC1=NC=NC2=C1N=CN2[C@@H]1O[C@H](COP(=O)([O-])OP(=O)([O-])OP(=O)([O-])[O-])[C@@H](O)[C@H]1O>>C[C@@H]([NH3+])C(=O)O[C@H](C)C(=O)[O-].NC1=NC=NC2=C1N=CN2[C@@H]1O[C@H](COP(=O)([O-])OP(=O)([O-])[O-])[C@@H](O)[C@H]1O.O=P([O-])([O-])O
Status: approved, chemically balanced.

Enzymes curated in Swiss-Prot (2 proteins, 2 organisms):
- Enterococcus faecalis (strain ATCC 700802 / V583): vanB (Q06893; experimental; PMID:7957913)
- Enterococcus faecium (Streptococcus faecium): vanA (P25051; experimental; PMID:1931965)

Literature: PMID:7957913, PMID:20167520, PMID:9303405

Enzyme classification: EC 6.1.2.1, D-alanine--(R)-lactate ligase
Gene Ontology function: GO:0160220 D-alanine-(R)-lactate ligase activity
Cross-references: MetaCyc RXN-11298; KEGG R09588
Rhea entry RHEA:37347.
